Cytidine Diphosphate Choline
Homo sapiens, Comparative Toxicogenomics Database, MeSH D003566

Cytidine Diphosphate Choline results in decreased expression of protein:
- CASP3 (PMID 12443983)

Cytidine Diphosphate Choline results in decreased expression of protein modified form:
- PARP1 (PMID 12443983)

Effects on cell and tissue processes:
- Cytidine Diphosphate Choline inhibits the reaction [Staurosporine results in increased apoptotic process], in Neurons, Cell Line, Tumor (PMID 12443983)
- [Zoledronic Acid affects regulation of cellular metabolic process] which results in decreased abundance of Cytidine Diphosphate Choline, in Kidney Tubules, Proximal, Epithelial Cells, Cell Line (PMID 28871336)
- [Camptothecin affects regulation of phospholipid metabolic process] which results in increased abundance of Cytidine Diphosphate Choline, in HL-60 Cells (PMID 9727944)
- [Farnesol affects regulation of phospholipid metabolic process] which results in increased abundance of Cytidine Diphosphate Choline, in HL-60 Cells (PMID 9727944)
- [geranylgeraniol affects regulation of phospholipid metabolic process] which results in increased abundance of Cytidine Diphosphate Choline, in HL-60 Cells (PMID 9727944)
- [miltefosine affects regulation of phospholipid metabolic process] which results in increased abundance of Cytidine Diphosphate Choline, in HL-60 Cells (PMID 9727944)
